Regulated operon: yvrE
Species: Bacillus subtilis 168
Database: DBTBS 4.1

Genes
Genes Synonyms Direction Genome position Function COG ID
yvrE
- 3405664..3406542 COG3386G

Operon evidence: Northern blotting (0.9 kb transcript)
Reference: Serizawa M, et al. (2005)

Promoters

Binding factor Regulation Location Absolute position Binding seq.(cis-element) Experimental evidence
SigB Promoter ND 3406567..3406607 AGTGGTTTGGACACCTCTTTGCCGGGAATAACAATATATAG Petersohn A, et al. (1999): HB

Terminator

Terminator sequence Absolute position Position from stop codon Free energy [kcal/mol] Downstream of
AAAAACGCATCCGAAACACGGATGCGTTTTTTTATACTACA
     >>>>>>>>     <<<<<<<<
3405637..3405657
7..27
-15.1
yvrE
